dTDP-L-megosamine biosynthesis

8 reactions in ModelSEED biochemistry, ordered through shared intermediates.

1. dTTP:alpha-D-glucose-1-phosphate thymidylyltransferase (rxn01675): H+ + Glucose-1-phosphate + TTP <=> PPi + dTDPglucose. EC 2.7.7.24; dG'0 0.2 +/- 0.0 kcal/mol (openTECR)
2. dTDPglucose 4,6-hydro-lyase (rxn01997): dTDPglucose => H2O + dTDP-4-oxo-6-deoxy-D-glucose. EC 4.2.1.46; dG'0 -9.4 +/- 0.8 kcal/mol (eQuilibrator)
3. R06428 (rxn04290): dTDP-4-oxo-6-deoxy-D-glucose => H2O + dTDP 1-ester with (6R)-5,6-dihydro-4-hydroxy-6-methyl-5-oxo-2H-pyran. EC 4.2.1.-
4. RXN-12943.c (rxn23266): dTDP 1-ester with (6R)-5,6-dihydro-4-hydroxy-6-methyl-5-oxo-2H-pyran <=> dTDP-3,4-dioxo-2,6-dideoxy-D-glucose. dG'0 0.0 +/- 0.0 kcal/mol (eQuilibrator)
5. unnamed reaction (rxn47370): 2-Oxoglutarate + dTDP-3-amino-2,3,6-trideoxy-D-threo-hexopyranos-4-ulose <=> L-Glutamate + dTDP-3,4-dioxo-2,6-dideoxy-D-glucose. dG'0 -6.4 +/- 0.6 kcal/mol (eQuilibrator)
6. MegDV (rxn40903): NADP + dTDP-L-megosamine <=> NADPH + H+ + dTDP-3-N,N-dimethylamino-4-oxo-2,3,6-trideoxy-alpha-L-glucose. dG'0 1.6 +/- 0.4 kcal/mol (eQuilibrator)
7. unnamed reaction (rxn44926): dTDP-3-N,N-dimethylamino-4-oxo-2,3,6-trideoxy-alpha-D-glucose <=> dTDP-3-N,N-dimethylamino-4-oxo-2,3,6-trideoxy-alpha-L-glucose. dG'0 0.0 +/- 0.0 kcal/mol (eQuilibrator)
8. dTDP-3-amino-4-oxo-2,3,6-trideoxy-alpha-D-glucose methyltransferase (rxn44903): 2 S-Adenosyl-L-methionine + dTDP-3-amino-2,3,6-trideoxy-D-threo-hexopyranos-4-ulose <=> 2 S-Adenosyl-homocysteine + 2 H+ + dTDP-3-N,N-dimethylamino-4-oxo-2,3,6-trideoxy-alpha-D-glucose

Classes: dTDP-sugar Biosynthesis; Macrolide Antibiotic Biosynthesis; Sugar Nucleotide Biosynthesis; Sugar Biosynthesis; Carbohydrate Biosynthesis; Antibiotic Biosynthesis; Secondary Metabolite Biosynthesis

Contained in: superpathway of dTDP-glucose-derived antibiotic building blocks biosynthesis; superpathway of megalomicin A biosynthesis

Contains: dTDP-L-rhamnose biosynthesis